A model of leptospire-induced apoptosis in macrophages through bid-induced release of AIF/ Endog signaling pathway
Bid-Induced Release of AIF/EndoG from Mitochondria Causes Apoptosis of Macrophages during Infection with Leptospira interrogans. Wei-Lin Hu, et al. Front Cell Infect Microbiol. 2017;7:471. PMC5694448, F6

A model of leptospire-induced apoptosis in macrophages through bid-induced release of AIF/ Endog signaling pathway. Upon contact with leptospires and during phagocytosis, macrophages generate ROS. ROS triggers the dephosphorylation of Akt. The decrease of p-Akt activated Bid to be cleaved into tBid, which reduced the mitochondrial membrane permeabilization, leading to release of AIF and EndoG. AIF and EdnoG translocated into the nuclear and caused the DNA fragmentation and apoptosis. In parallel, infection induced the activation of caspase-8 through Fas/FasL-FADD pathway. Caspase-8 also cleaved the Bid into tBid, which caused the release and nuclear translocation of AIF and EndoG, and induced the apoptosis. The green solid line: stimulatory or inhibitory modification; the green dotted line: translocation.

Possible Homo sapiens genes, matched automatically to the figure's text: CASP8, BID, ENDOG
